Ortholog: histone PARylation factor 1
KEGG ortholog K26250
Symbol: HPF1

[Functional classification]
- KEGG Orthology (KO) > Brite Hierarchies > Protein families: genetic information processing > Chromosome and associated proteins
- Chromosome and associated proteins > Eukaryotic type > Histone modification proteins > Other histone modification proteins

[Genes in model organisms]
- Homo sapiens (human): HPF1
- Mus musculus (house mouse): Hpf1
- Drosophila melanogaster (fruit fly): Hpf1
- Rattus norvegicus (rat): Hpf1
- Danio rerio (zebrafish): hpf1

[Cross-references]
- GO: 0072572 0140768

[References]
- Gibbs-Seymour I et al. HPF1/C4orf27 Is a PARP-1-Interacting Protein that Regulates PARP-1 ADP-Ribosylation Activity. Mol Cell 62:432-442 (2016) PMID:27067600
